MNXR204137: reaction in the MetaNetX namespace

Reaction: CDP (MNXM1102191) + ADP (MNXM40333) = CTP (MNXM1103718) + AMP (MNXM728294)
Mass and charge balanced.

The same reaction in each source database:
- VMH ADK5: AMP + CTP => ADP + CDP
